Mechanisms underlying DOX-induced cardiotoxicity
Modulation of Anthracycline-Induced Cardiotoxicity by Aerobic Exercise in Breast Cancer: Current Evidence and Underlying Mechanisms. Jessica M. Scott, et al. Circulation. ;124(5):642-650. PMC3154075, F1

Mechanisms underlying DOX-induced cardiotoxicity. DOX-induced generation of ROS is a central mediator of: 1) accelerated myofilament apoptosis via upregulation of p53-MAPK pathway, 2) suppression of myofilament protein synthesis via inhibition of CPCs and GATA-4, 3) alterations in cardiac energy metabolism via downregulation of PCr/ATP and AMPK, 4) ultrastructural changes to myocytes via upregulation of calpain and cytochrome c. These changes lead to left ventricular pathological hypertrophy and ultimately heart failure. DOX, doxorubicin; ROS, reactive oxygen species; mitogen activated protein kinases, MAPK; cardiac progenitor cells, CPCs; phosphocreatine, PCr; adenosine triphosphate, ATP; AMP-activated protein kinase, AMPK.
